MAGI1 (membrane associated guanylate kinase, WW and PDZ domain containing 1)
Signalling relations curated in SPIKE. Organism: Homo sapiens.

- Interacts with: ATN1 (IP) [PMID 16713569]; RAC1 (Y2H) [PMID 20936779]; KIF1B (Y2H) [PMID 17145710]; GBP2 (IP) [PMID 16169070]; BZW1 (IP) [PMID 17353931]; CDH23 [PMID 18971469]; SFN [PMID 15778465]; ADRB1 (Y2H) [PMID 16316992, 17145710]; GBP7 (Y2H) [PMID 16169070]; LRP2 (IP) [PMID 16713569]; FCHSD2 (Y2H) [PMID 14627983]; ACTN4 (IP) [PMID 16713569]